MNXR205417: reaction in the MetaNetX namespace

Reaction: (S)-carnitine (MNXM1105736) [side 1] + O-behenoylcarnitine (MNXM158874) [side 2] = (S)-carnitine (MNXM1105736) [side 2] + O-behenoylcarnitine (MNXM158874) [side 1]
Mass and charge balanced. Transport between compartments.
Compounds:
- (S)-carnitine (MNXM1105736; chebi:11060), C7H15NO3, charge 0, SMILES C[N+](C)(C)C[C@@H](O)CC(=O)[O-]
- O-behenoylcarnitine (MNXM158874; chebi:73105), C29H57NO4, charge 0, SMILES CCCCCCCCCCCCCCCCCCCCCC(=O)OC(CC(=O)[O-])C[N+](C)(C)C

The same reaction in each source database:
- VMH HMR_2703: L-Carnitine [cytosol] + Docosanoylcarnitine [mitochondrion] => L-Carnitine [mitochondrion] + Docosanoylcarnitine [cytosol]
- VMH HMR_2851: L-Carnitine [cytosol] + Docosanoylcarnitine [endoplasmic reticulum] => L-Carnitine [endoplasmic reticulum] + Docosanoylcarnitine [cytosol]
